Organism: Mus musculus
Source: CORUM 5.0

Subunits:
Sgca
Sgcb
Sgce
Sgcg

Complex: Skeletal muscle sarcoglycan complex SGC, alpha-beta-epsilon-gamma